MNXR119837: reaction in the MetaNetX namespace

Reaction: S-adenosyl-L-homocysteine + 2 diphosphate + peramine + 2 H(+) + 2 AMP + H2O = (S)-1-pyrroline-5-carboxylate + S-adenosyl-L-methionine + 2 ATP + L-arginine
Mass and charge balanced.
EC numbers: 6.3.2

The same reaction in each source database:
- MetaCyc RXN-16089: S-adenosyl-L-methionine + (S)-1-pyrroline-5-carboxylate + L-arginine + 2 ATP => peramine + S-adenosyl-L-homocysteine + 2 AMP + 2 diphosphate + H2O + 2 H+
- Rhea 82151: (S)-1-pyrroline-5-carboxylate + L-arginine + S-adenosyl-L-methionine + 2 ATP = peramine + 2 AMP + S-adenosyl-L-homocysteine + 2 diphosphate + H2O + 2 H(+)
- ModelSEED rxn46402: 2 ATP + S-Adenosyl-L-methionine + L-Arginine + 1-Pyrroline-5-carboxylate = H2O + 2 PPi + 2 AMP + S-Adenosyl-homocysteine + 4 H+ + 2-[3-(2-methyl-1-oxopyrrolo[1,2-a]pyrazin-3-yl)propyl]guanidine
